A KEGG ortholog group

[Pathways]
Shigellosis (map05131)

[Networks]
Shigella (nt06182)
Autophagy (nt06532)
Shigella IcsP to Autophagy-vesicle elongation (N01284)

[Functional classification]
KEGG Orthology (KO) > Brite Hierarchies > Protein families: metabolism > Peptidases and inhibitors
Peptidases and inhibitors > Aspartic peptidases > Family A26: omptin family

The ortholog described above: outer membrane protease
KEGG ortholog K13520
Symbol: icsP, sopA
EC: 3.4.23.-

[References]
Egile C et al. SopA, the outer membrane protease responsible for polar localization of IcsA in Shigella flexneri. Mol Microbiol 23:1063-73 (1997) PMID:9076742
